Phenol (cpd00127) in ModelSEED biochemistry

formula C6H6O, charge 0, mass 94.0; SMILES Oc1ccccc1; InChIKey ISWSIDIOOBJBQZ-UHFFFAOYSA-N

Synonyms: Benzenol; C15584; Carbolsaeure; Hydroxybenzene; Karbolsaeure; Oxybenzene; PhOH; Phenic acid

KEGG C00146, C15584; MetaCyc PHENOL; ChEBI 15882; BiGG phenol

Formed in:
- H2O + L-Tyrosine => NH3 + Pyruvate + Phenol (rxn00521, EC 4.1.99.2)
- H+ + 4-Hydroxybenzoate => CO2 + Phenol (rxn00921, EC 4.1.1.61)
- H2O + PACT => Acetate + H+ + Phenol (rxn00924, EC 3.1.1.2)
- H2O + Arylsulfate => Sulfate + H+ + Phenol (rxn00925, EC 3.1.6.1)
- O2 + Phenylboronic acid => H2O + Phenol (rxn07511, EC 1.14.-.-)
- H2O + Aryl dialkyl phosphate <=> H+ + Phenol + Dialkyl phosphate (rxn11584, EC 3.1.8.1)
- H+ + SALC => CO2 + Phenol (rxn16381, EC 4.1.1.91)
- H2O + Phenylphosphate => Phosphate + Phenol (rxn20536)
- 2-Chlorophenol + Donor-H2 <=> H+ + Cl- + Phenol + Acceptor (rxn20864, EC 1.97.1.-)
- Phenol [inside] <=> Phenol [outside] (rxn39188)
- O2 + 2 H+ + Phenylboronic acid => Phenol + Boric acid (rxn39851)
- NADH + O2 + H+ + Benzene => H2O + NAD + Phenol (rxn39978)
- L-Tyrosine <=> Phenol + Dehydroalanine (rxn44864)
- O2 + Anisole + reduced [NADH--hemoprotein reductase] <=> H2O + Formaldehyde + H+ + Phenol + oxidized [NADH--hemoprotein reductase] (rxn54287)
- H2O + Benzene + Acceptor <=> Phenol + Donor-H2 (rxn57059)
- H2O + Phenylacetic acid <=> Acetate + Phenol (rxn59474)
- Phenol + Arylsulfate <=> Phenol + Arylsulfate (rxn60731)
Consumed in:
- NADPH + O2 + H+ + Phenol => H2O + NADP + Catechol (rxn00586, EC 1.14.13.7)
- S-Adenosyl-L-methionine + Phenol <=> S-Adenosyl-homocysteine + H+ + Anisole (rxn00922, EC 2.1.1.25)
- UDP-glucose + Phenol => UDP + H+ + Aryl beta-D-glucoside (rxn00923, EC 2.4.1.35)
- 3-phosphoadenylylsulfate + Phenol <=> Adenosine 3-5-bisphosphate + H+ + Arylsulfate (rxn05946, EC 2.8.2.1)
- Phenol + Alkylphosphonate <=> Phenylphosphate + RH (rxn06946, EC 2.7.1.-, 2.7.9.-)
- H2O + ATP + Phenol => Phosphate + AMP + 2 H+ + Phenylphosphate (rxn12009, EC 2.7.9.-)
- Phenol + C06235 <=> Phenylphosphate + RH (rxn31707, EC 2.7.9.-)
- NADH + O2 + H+ + Phenol => H2O + NAD + Catechol (rxn39979, EC 1.14.13.M20)
- Phenol + Nicotinate ribonucleotide => H+ + Niacin + Phenyl 5-phospho-alpha-D-ribofuranoside (rxn40358, EC 2.4.2.55)
- Phenol + 2-pyrone-6-carboxylate => (2Z,4E)-2-hydroxy-6-oxo-6-phenoxyhexa-2,4-dienoate (rxn43244)
- NADH + O2 + H+ + Phenol => H2O + NAD + Quinol (rxn46500, EC 1.14.13.M33)
- O2 + Phenol + FADH2 => H2O + FAD + Catechol (rxn48197, EC 1.14.14.20)